Curated chemical-gene interactions, Comparative Toxicogenomics Database
Organism: Bos taurus

The compound binds to protein:
- AK2, NIPSNAP2, SLC25A3, UQCRC2 (PMID 18667415)
- DMAC2L (PMID 6116711)

The compound affects the transport of protein:
- ALB (PMID 12626337)

The compound results in decreased activity of protein:
- DMAC2L (PMID 6116711)

Interactions in context:
- dithiol inhibits the reaction [the compound results in decreased activity of DMAC2L protein] (PMID 6116711)
- Ro 68-3400 inhibits the reaction [the compound binds to SLC25A3 protein] (PMID 18667415)
- Ubiquinone inhibits the reaction [the compound binds to SLC25A3 protein] (PMID 18667415)

Compound: oxophenylarsine (MeSH C029341)
